SLC34A2 (Homo sapiens): relations recorded in Recon X
These relations were computed from reaction records, so a cited paper may support only one of the underlying steps.

SLC34A2 catalyses a step that follows the step catalysed by ATP1A1 [PMID 2078500, 2430951, 2477373, 2559024, 2838329, 8288239 and 32 more]; ATP1A2 [PMID 2078500, 2430951, 2477373, 2559024, 2838329, 8288239 and 32 more]; ATP1A3 [PMID 2078500, 2430951, 2477373, 2559024, 2838329, 8288239 and 32 more]; ATP1A4 [PMID 2078500, 2430951, 2477373, 2559024, 2838329, 8288239 and 32 more]; ATP1B1 [PMID 2078500, 2430951, 2477373, 2559024, 2838329, 8288239 and 32 more]; ATP1B2 [PMID 2078500, 2430951, 2477373, 2559024, 2838329, 8288239 and 32 more]; ATP1B3 [PMID 2078500, 2430951, 2477373, 2559024, 2838329, 8288239 and 32 more]; ATP1B4 [PMID 8815811, 8833915, 9159180, 10456317, 12750889, 12759754 and 1 more]; CLTRN [PMID 8815811, 12750889, 12759754, 12811560, 15632147, 18195088 and 3 more]; RRM1 [PMID 1324004, 2206910, 8815811, 12719981, 12750889, 12759754 and 6 more]; RRM2 [PMID 1324004, 2206910, 8815811, 12719981, 12750889, 12759754 and 6 more]; RRM2B [PMID 1324004, 2206910, 8815811, 12719981, 12750889, 12759754 and 6 more]; SLC10A2 [PMID 6469982, 7592981, 8132774, 8815811, 9109432, 12750889 and 4 more]; SLC12A1 [PMID 7629105, 8640224, 8815811, 10617769, 12657561, 12739168 and 3 more]; SLC12A3 [PMID 8528245, 8670281, 8812482, 8815811, 12739168, 12750889 and 2 more]; SLC13A1 [PMID 8815811, 10811962, 11161786, 12750889, 12759754, 12811560]; SLC13A2 [PMID 8815811, 8946005, 8967342, 12177002, 12445824, 12750889 and 2 more]; SLC13A3 [PMID 8815811, 10099705, 10794676, 12750889, 12759754, 12811560]; SLC13A4 [PMID 8815811, 10535998, 12750889, 12759754, 12811560, 15607730]; SLC13A5 [PMID 8815811, 8946005, 8967342, 12177002, 12445824, 12750889 and 2 more]; SLC1A1 [PMID 8815811, 12750889, 12759754, 12811560, 14530974]; SLC1A2 [PMID 8815811, 12750889, 12759754, 12811560, 14530974]; SLC1A4 [PMID 8815811, 11824937, 12750889, 12759754, 12811560, 14502423 and 1 more]; SLC1A5 [PMID 8815811, 12750889, 12759754, 12811560, 14530974]; SLC1A6 [PMID 8815811, 12750889, 12759754, 12811560, 14530974].
SLC34A2 catalyses a step that follows the step catalysed by SLC1A7 [PMID 8815811, 12750889, 12759754, 12811560, 14530974]; SLC22A5 [PMID 8815811, 10747860, 10891391, 10930503, 11133652, 11325958 and 5 more]; SLC23A1 [PMID 8815811, 10471399, 10556483, 10556521, 10631088, 11396616 and 6 more]; SLC24A2 [PMID 8815811, 9478004, 10484410, 10610722, 10662833, 11294880 and 7 more]; SLC24A3 [PMID 8815811, 9478004, 10484410, 10610722, 10662833, 11294880 and 7 more]; SLC25A20 [PMID 8815811, 10823827, 12750889, 12759754, 12811560]; SLC27A2 [PMID 8815811, 10479480, 12750889, 12759754, 12811560, 12856180 and 1 more]; SLC27A3 [PMID 8815811, 9878842, 12750889, 12759754, 12811560, 12856180 and 1 more]; SLC27A4 [PMID 8815811, 9878842, 12750889, 12759754, 12811560, 12856180 and 1 more]; SLC27A5 [PMID 8815811, 10479480, 12750889, 12759754, 12811560, 12856180 and 1 more]; SLC28A2 [PMID 8815811, 12750889, 12759754, 12811560, 12856181]; SLC28A3 [PMID 8815811, 12750889, 12759754, 12811560, 12856181]; SLC38A1 [PMID 1348489, 1376926, 7534987, 8815811, 8954799, 10391915 and 13 more]; SLC38A2 [PMID 1348489, 7534987, 8815811, 8954799, 10747860, 10891391 and 11 more]; SLC38A3 [PMID 8815811, 10823827, 12750889, 12759754, 12811560, 12845534 and 1 more]; SLC38A4 [PMID 1348489, 1376926, 7534987, 8815811, 8954799, 10391915 and 13 more]; SLC38A5 [PMID 8815811, 10823827, 12750889, 12759754, 12811560, 12845534 and 1 more]; SLC3A1 [PMID 8815811, 12750889, 12759754, 12811560, 14770310]; SLC3A2 [PMID 1348489, 1376926, 7534987, 8815811, 8954799, 10391915 and 13 more]; SLC4A10 [PMID 8815811, 12750889, 12759754, 12811560, 14722772]; SLC4A7 [PMID 2078500, 8288239, 8302848, 8327470, 8815811, 9235899 and 25 more]; SLC4A8 [PMID 8815811, 12750889, 12759754, 12811560, 14722772]; SLC5A1 [PMID 8815811, 12750889, 12759754, 12811560, 14642859, 20522896]; SLC5A10 [PMID 1372904, 1415574, 7537337, 7789985, 8282810, 8815811 and 7 more]; SLC5A11 [PMID 1372904, 7537337, 7789985, 8815811, 12039040, 12133831 and 5 more].
SLC34A2 catalyses a step that follows the step catalysed by SLC5A12 [PMID 1372904, 1415574, 7537337, 7789985, 8282810, 8815811 and 7 more]; SLC5A2 [PMID 1372904, 1415574, 7537337, 7789985, 8282810, 8815811 and 7 more]; SLC5A3 [PMID 1372904, 1415574, 7537337, 7789985, 8282810, 8815811 and 9 more]; SLC5A5 [PMID 8559252, 8806637, 8815811, 9341168, 10893432, 11034615 and 6 more]; SLC5A7 [PMID 8815811, 11027560, 11068039, 12675135, 12750889, 12759754 and 1 more]; SLC5A9 [PMID 1372904, 1415574, 7537337, 7789985, 8282810, 8815811 and 8 more]; SLC6A1 [PMID 8815811, 12719981, 12750889, 12759754, 12811560]; SLC6A11 [PMID 8815811, 12719981, 12750889, 12759754, 12811560]; SLC6A12 [PMID 8815811, 12719981, 12750889, 12759754, 12811560]; SLC6A13 [PMID 8815811, 12719981, 12750889, 12759754, 12811560]; SLC6A14 [PMID 1348489, 1376926, 7534987, 8815811, 8954799, 10391915 and 16 more]; SLC6A2 [PMID 8815811, 12719981, 12750889, 12759754, 12811560]; SLC6A20 [PMID 8815811, 12750889, 12759754, 12811560, 15632147, 18195088 and 3 more]; SLC6A3 [PMID 8815811, 12719981, 12750889, 12759754, 12811560]; SLC6A4 [PMID 8815811, 12719981, 12750889, 12759754, 12811560]; SLC6A5 [PMID 8815811, 12719981, 12750889, 12759754, 12811560]; SLC6A6 [PMID 1324004, 2206910, 8010975, 8815811, 12719981, 12750889 and 6 more]; SLC6A7 [PMID 8815811, 12719981, 12750889, 12759754, 12811560]; SLC6A8 [PMID 8815811, 12719981, 12750889, 12759754, 12811560]; SLC7A1 [PMID 1348489, 1376926, 7534987, 8815811, 8954799, 10391915 and 13 more]; SLC7A2 [PMID 1348489, 1376926, 7534987, 8815811, 8954799, 10391915 and 13 more]; SLC7A3 [PMID 1348489, 1376926, 7534987, 8815811, 8954799, 10391915 and 13 more]; SLC7A5 [PMID 8815811, 12750889, 12759754, 12811560, 14770309, 14770310]; SLC7A6 [PMID 8815811, 11546643, 12750889, 12759754, 12811560, 14770309 and 2 more]; SLC7A7 [PMID 8815811, 11546643, 12750889, 12759754, 12811560, 14770310 and 1 more].
SLC34A2 catalyses a step that follows the step catalysed by SLC8A2 [PMID 2484986, 8815811, 10610722, 12406570, 12750889, 12759754 and 3 more]; SLC9A1 [PMID 2536298, 2581505, 7631746, 8199403, 8595899, 8815811 and 5 more]; SLC9A2 [PMID 2536298, 2581505, 7631746, 8199403, 8595899, 8815811 and 5 more]; SLC9A3 [PMID 2536298, 2581505, 7631746, 8199403, 8595899, 8815811 and 5 more]; SLC9A7 [PMID 8815811, 11279194, 12750889, 12759754, 12811560, 15522866]; SLC9A8 [PMID 8815811, 11279194, 12750889, 12759754, 12811560, 15522866].
SLC34A2 catalyses a step that precedes the step catalysed by ATP1A1 [PMID 2078500, 2430951, 2477373, 2559024, 2838329, 8288239 and 29 more]; ATP1A2 [PMID 2078500, 2430951, 2477373, 2559024, 2838329, 8288239 and 29 more]; ATP1A3 [PMID 2078500, 2430951, 2477373, 2559024, 2838329, 8288239 and 29 more]; ATP1A4 [PMID 2078500, 2430951, 2477373, 2559024, 2838329, 8288239 and 29 more]; ATP1B1 [PMID 2078500, 2430951, 2477373, 2559024, 2838329, 8288239 and 29 more]; ATP1B2 [PMID 2078500, 2430951, 2477373, 2559024, 2838329, 8288239 and 29 more]; ATP1B3 [PMID 2078500, 2430951, 2477373, 2559024, 2838329, 8288239 and 29 more]; ATP1B4 [PMID 8815811, 8833915, 9159180, 10456317, 12750889, 12759754 and 1 more]; CLTRN [PMID 8815811, 12750889, 12759754, 12811560, 15632147, 18195088 and 3 more]; RRM1 [PMID 1324004, 2206910, 8815811, 12719981, 12750889, 12759754 and 6 more]; RRM2 [PMID 1324004, 2206910, 8815811, 12719981, 12750889, 12759754 and 6 more]; RRM2B [PMID 1324004, 2206910, 8815811, 12719981, 12750889, 12759754 and 6 more]; SLC10A2 [PMID 6469982, 7592981, 8132774, 8815811, 9109432, 12750889 and 4 more]; SLC12A1 [PMID 7629105, 8640224, 8815811, 10617769, 12657561, 12739168 and 3 more]; SLC12A3 [PMID 8528245, 8670281, 8812482, 8815811, 12739168, 12750889 and 2 more]; SLC13A1 [PMID 8815811, 10811962, 11161786, 12750889, 12759754, 12811560]; SLC13A2 [PMID 8815811, 8946005, 8967342, 12177002, 12445824, 12750889 and 2 more]; SLC13A3 [PMID 8815811, 10099705, 10794676, 12750889, 12759754, 12811560]; SLC13A4 [PMID 8815811, 10535998, 12750889, 12759754, 12811560, 15607730]; SLC13A5 [PMID 8815811, 8946005, 8967342, 12177002, 12445824, 12750889 and 2 more]; SLC1A1 [PMID 8815811, 12750889, 12759754, 12811560, 14530974]; SLC1A2 [PMID 8815811, 12750889, 12759754, 12811560, 14530974]; SLC1A4 [PMID 8815811, 11824937, 12750889, 12759754, 12811560, 14502423 and 1 more]; SLC1A5 [PMID 8815811, 12750889, 12759754, 12811560, 14530974]; SLC1A6 [PMID 8815811, 12750889, 12759754, 12811560, 14530974].
SLC34A2 catalyses a step that precedes the step catalysed by SLC1A7 [PMID 8815811, 12750889, 12759754, 12811560, 14530974]; SLC22A5 [PMID 8815811, 10747860, 10891391, 10930503, 11133652, 11325958 and 5 more]; SLC23A1 [PMID 8815811, 10471399, 10556483, 10556521, 10631088, 11396616 and 6 more]; SLC24A2 [PMID 8815811, 9478004, 10484410, 10610722, 10662833, 11294880 and 7 more]; SLC24A3 [PMID 8815811, 9478004, 10484410, 10610722, 10662833, 11294880 and 7 more]; SLC25A20 [PMID 8815811, 10823827, 12750889, 12759754, 12811560]; SLC27A2 [PMID 8815811, 10479480, 12750889, 12759754, 12811560, 12856180 and 1 more]; SLC27A3 [PMID 8815811, 9878842, 12750889, 12759754, 12811560, 12856180 and 1 more]; SLC27A4 [PMID 8815811, 9878842, 12750889, 12759754, 12811560, 12856180 and 1 more]; SLC27A5 [PMID 8815811, 10479480, 12750889, 12759754, 12811560, 12856180 and 1 more]; SLC28A2 [PMID 8815811, 12750889, 12759754, 12811560, 12856181]; SLC28A3 [PMID 8815811, 12750889, 12759754, 12811560, 12856181]; SLC38A1 [PMID 1348489, 1376926, 7534987, 8815811, 8954799, 10391915 and 13 more]; SLC38A2 [PMID 1348489, 7534987, 8815811, 8954799, 10747860, 10891391 and 11 more]; SLC38A3 [PMID 8815811, 10823827, 12750889, 12759754, 12811560, 12845534 and 1 more]; SLC38A4 [PMID 1348489, 1376926, 7534987, 8815811, 8954799, 10391915 and 13 more]; SLC38A5 [PMID 8815811, 10823827, 12750889, 12759754, 12811560, 12845534 and 1 more]; SLC3A1 [PMID 8815811, 12750889, 12759754, 12811560, 14770310]; SLC3A2 [PMID 1348489, 1376926, 7534987, 8815811, 8954799, 10391915 and 13 more]; SLC4A10 [PMID 8815811, 12750889, 12759754, 12811560, 14722772]; SLC4A7 [PMID 2078500, 8288239, 8302848, 8327470, 8815811, 9235899 and 22 more]; SLC4A8 [PMID 8815811, 12750889, 12759754, 12811560, 14722772]; SLC5A1 [PMID 1372904, 2490366, 7537337, 7789985, 8063771, 8559252 and 14 more]; SLC5A10 [PMID 1372904, 1415574, 7537337, 7789985, 8282810, 8815811 and 7 more]; SLC5A11 [PMID 1372904, 7537337, 7789985, 8815811, 12039040, 12133831 and 5 more].
SLC34A2 catalyses a step that precedes the step catalysed by SLC5A12 [PMID 1372904, 1415574, 7537337, 7789985, 8282810, 8815811 and 7 more]; SLC5A2 [PMID 1372904, 1415574, 7537337, 7789985, 8282810, 8815811 and 7 more]; SLC5A3 [PMID 1372904, 1415574, 2490366, 7537337, 7789985, 8063771 and 18 more]; SLC5A5 [PMID 1372904, 2490366, 7537337, 7789985, 8063771, 8559252 and 12 more]; SLC5A7 [PMID 8815811, 11027560, 11068039, 12675135, 12750889, 12759754 and 1 more]; SLC5A9 [PMID 1372904, 1415574, 7537337, 7789985, 8282810, 8815811 and 8 more]; SLC6A1 [PMID 8815811, 12719981, 12750889, 12759754, 12811560]; SLC6A11 [PMID 8815811, 12719981, 12750889, 12759754, 12811560]; SLC6A12 [PMID 8815811, 12719981, 12750889, 12759754, 12811560]; SLC6A13 [PMID 8815811, 12719981, 12750889, 12759754, 12811560]; SLC6A14 [PMID 1348489, 1376926, 7534987, 8815811, 8954799, 10391915 and 16 more]; SLC6A2 [PMID 8815811, 12719981, 12750889, 12759754, 12811560]; SLC6A20 [PMID 8815811, 12750889, 12759754, 12811560, 15632147, 18195088 and 3 more]; SLC6A3 [PMID 8815811, 12719981, 12750889, 12759754, 12811560]; SLC6A4 [PMID 8815811, 12719981, 12750889, 12759754, 12811560]; SLC6A5 [PMID 8815811, 12719981, 12750889, 12759754, 12811560]; SLC6A6 [PMID 1324004, 2206910, 8010975, 8815811, 12719981, 12750889 and 6 more]; SLC6A7 [PMID 8815811, 12719981, 12750889, 12759754, 12811560]; SLC6A8 [PMID 8815811, 12719981, 12750889, 12759754, 12811560]; SLC7A1 [PMID 1348489, 1376926, 7534987, 8815811, 8954799, 10391915 and 13 more]; SLC7A2 [PMID 1348489, 1376926, 7534987, 8815811, 8954799, 10391915 and 13 more]; SLC7A3 [PMID 1348489, 1376926, 7534987, 8815811, 8954799, 10391915 and 13 more]; SLC7A5 [PMID 8815811, 12750889, 12759754, 12811560, 14770309, 14770310]; SLC7A6 [PMID 8815811, 11546643, 12750889, 12759754, 12811560, 14770309 and 2 more]; SLC7A7 [PMID 8815811, 11546643, 12750889, 12759754, 12811560, 14770310 and 1 more].
SLC34A2 catalyses a step that precedes the step catalysed by SLC8A2 [PMID 2484986, 8815811, 10610722, 12406570, 12750889, 12759754 and 3 more]; SLC9A1 [PMID 2536298, 2581505, 7631746, 7759094, 8199403, 8595899 and 7 more]; SLC9A2 [PMID 2536298, 2581505, 7631746, 7759094, 8199403, 8595899 and 7 more]; SLC9A3 [PMID 2536298, 2581505, 7631746, 7759094, 8199403, 8595899 and 7 more]; SLC9A4 [PMID 2536298, 2581505, 7631746, 7759094, 8199403, 8595899 and 7 more]; SLC9A7 [PMID 2078500, 8288239, 8302848, 8327470, 8815811, 10198426 and 13 more]; SLC9A8 [PMID 2078500, 8288239, 8302848, 8327470, 8815811, 10198426 and 12 more].
SLC34A2 controls transport of the chemical Sodium [PMID 8815811, 12750889, 12759754, 12811560].